Reaction: H2O + CoA-disulfide <-> Adenosine 3',5'-bisphosphate + CoA-4'-Phosphopantetheine disulfide (SABIO-RK)

Saccharomyces cerevisiae: 8-oxo-dGTP diphosphatase (EC 3.6.1.55).
  H2O + CoA-disulfide => Adenosine 3',5'-bisphosphate + CoA-4'-Phosphopantetheine disulfide; rate law Michaelis-Menten; recombinant; pH 7, 37 °C; concentration(unknown compound) 0.00125 mg/ml, concentration(CoA-disulfide) 0 to 0.0004 M, Km(CoA-disulfide) 2.4e-05 M, kcat 5 s^-1